Organism: Homo sapiens

Ligands in cell-cell communication lists:
1. Transforming growth factor, beta 2 (TGFB2): listed by Kirouac 2010
2. transforming growth factor, beta 1 (TGFB1): listed by Kirouac 2010
3. transforming growth factor, beta 3 (TGFB3): listed by Kirouac 2010

Receptor: TGFBR 1/2/3